OTOF (otoferlin)
Signalling relations curated in SPIKE. Organism: Homo sapiens.

- Interacts with: SNAP25 [PMID 17055430, 18287496, 19004828]; RAB8B (IP) [PMID 18772196]; SYN1 [PMID 17055430, 18287496, 19004828]